2-Hydroxy-dAMP
KEGG compound C19970

Properties:
- Formula: C10H14N5O7P
- Exact mass: 347.0631
- Mol weight: 347.22

Reactions:
- 2-Hydroxy-dATP + H2O <=> 2-Hydroxy-dAMP + Diphosphate (R09833, EC 3.6.1.56)

Cross-references:
- PubChem: 135626436
- PDB-CCD: IGU[PDBj]
